Shikimate Degradation (MetaCyc pathway class)

ModelSEED biochemistry holds 12 reactions in this class.

Broader classes: Aromatic Compound Degradation; Degradation/Utilization/Assimilation

Pathways whose reactions all fall in this class (2):
- shikimate degradation I (10 reactions)
- shikimate degradation II (3 reactions)